Reaction: L-valine [side 1] + Na(+) [side 1] + L-phenylalanine [side 2] = L-valine [side 2] + Na(+) [side 2] + L-phenylalanine [side 1]
Mass and charge balanced. Transport between compartments.
Compounds:
- L-valine (MNXM199; chebi:57762), C5H11NO2, charge 0, SMILES CC(C)[C@H]([NH3+])C(=O)[O-]
- Na(+) (MNXM27; chebi:29101), Na, charge 1, SMILES [Na+]
- L-phenylalanine (MNXM741664; chebi:58095), C9H11NO2, charge 0, SMILES [NH3+][C@@H](CC1=CC=CC=C1)C(=O)[O-]

The same reaction in each source database:
- BiGG: Sodium [cytosol] + L-Valine [cytosol] + L-Phenylalanine [extracellular] = L-Phenylalanine [cytosol] + Sodium [extracellular] + L-Valine [extracellular]
- VMH: Sodium [extracellular] + L-phenylalanine [cytosol] + L-valine [extracellular] => Sodium [cytosol] + L-phenylalanine [extracellular] + L-valine [cytosol]

Names: Y+LAT2 Utilized transport

Source identifiers: BiGG r1858, VMH r1858
MetaNetX MNXR105775
